GUSBP1 (Homo sapiens): relations recorded in Comparative Toxicogenomics Database

GUSBP1 is affected by 2,2',4,4'-Tetrabromodiphenyl ether [PMID 19095052]; benzo[a]pyrene diol epoxide I [PMID 19150397]; benzo[e]pyrene [PMID 30157460]; cadmium atom [PMID 24376830]; cytarabine [PMID 21198554]; formaldehyde [PMID 20655997]; lead(0) [PMID 19921347]; leflunomide [PMID 28988120]; methapyrilene [PMID 30157460]; methyl methanesulfonate [PMID 23649840]; methylmercury chloride [PMID 26272509]; methylparaben [PMID 31745603]; nickel atom [PMID 24768652, 25583101]; niclosamide [PMID 36318118]; trichostatin A [PMID 26272509]; tris(2-butoxyethyl) phosphate [PMID 29024780]; valproic acid [PMID 29154799]; vorinostat [PMID 27188386].